Pathway: thiamine diphosphate biosynthesis
Organism: Dictyoglomus turgidum (strain DSM 6724 / Z-1310)

Class: Cofactor biosynthesis

Sub-pathway: thiamine phosphate from 4-amino-2-methyl-5-diphosphomethylpyrimidine and 4-methyl-5-(2-phosphoethyl)-thiazole
Step 1 of 1: Thiamine-phosphate synthase, gene thiE (Dtur_1660), UniProt B8E358, EC 2.5.1.3
  2-[(2R,5Z)-2-carboxy-4-methylthiazol-5(2H)-ylidene]ethyl phosphate + 4-amino-2-methyl-5-(diphosphooxymethyl)pyrimidine + 2 H(+) = thiamine phosphate + CO2 + diphosphate [RHEA:47844]
  2-(2-carboxy-4-methylthiazol-5-yl)ethyl phosphate + 4-amino-2-methyl-5-(diphosphooxymethyl)pyrimidine + 2 H(+) = thiamine phosphate + CO2 + diphosphate [RHEA:47848]
  4-methyl-5-(2-phosphooxyethyl)-thiazole + 4-amino-2-methyl-5-(diphosphooxymethyl)pyrimidine + H(+) = thiamine phosphate + diphosphate [RHEA:22328]
  Cofactors: Mg(2+)
  Function: Condenses 4-methyl-5-(beta-hydroxyethyl)thiazole monophosphate (THZ-P) and 2-methyl-4-amino-5-hydroxymethyl pyrimidine pyrophosphate (HMP-PP) to form thiamine monophosphate (TMP).
  Evidence for the pathway: by sequence model
